Blm: innate immunity interactions
Curated in InnateDB. Organism: Mus musculus.

- Tal1 interacts with Blm (physical association; Blm dna). chromatin immunoprecipitation assay, hematopoietic progenitor cell, hematopoietic cell line, PMID 19346495